Muscle atrophy and hypertrophy: implications in health and disease
Mechanisms of muscle atrophy and hypertrophy: implications in health and disease. Roberta Sartori, et al. Nat Commun. 2021;12:330. PMC7803748, F1

Upon receptor activation, IRS1 promotes phosphatidylinositol-3,4,5 triphosphates (PIP3,4,5) generation on the plasma membrane by recruiting the kinase PI3K. Plakoglobin helps the PI3K association to IR. The lipid signal on the plasma membrane promotes AKT recruitment and activation operated by PDK1 and mTORC2 complex. Then AKT positively or negatively modulates a plethora of targets including the mTORC1 complex for protein synthesis, ACL for ATP production, and FoxO for protein degradation. mTORC1 complex is another hub that affects many different biological processes, including autophagy. In fact, mTORC1 phosphorylates and inhibits ULK1. The pathway has several feedbacks that modulate its activity. For instance, activation of mTORC1 blocks IRS1 via S6K1 and consequently, inhibits AKT. AMPK, whose activity is increased by energy stress, is another important modulator of the pathway because blocks mTORC1 and activate FoxO and the autophagy system. Dotted lines depict pathways whose molecular mechanisms and role in adult skeletal muscle have yet to be completely defined.

Candidate Homo sapiens genes, from OCR of the figure and alias matching: IGF1, PDK1, IRS1, RHEB, TSC2, TSC1, MTOR, RICTOR, BNIP3, GABARAPL1, PSME4, PSMD11, ULK1, FBXO31, UBE4B, USP14
